# TLR2 (toll like receptor 2)

Organism: Homo sapiens
Source: CollecTRI2
Regulator class: other regulator or complex
Content: signed links from curated resources and from text mining of abstracts (ExTRI2); counts in brackets are statements of an increase or a decrease

Activated targets (2):
- LGALS9 (galectin 9): GOA; PMID 23817958
- DEFB131A (defensin beta 131A): GOA; PMID 26649771
